Text mining of the figure suggests these Homo sapiens genes: SYK, GRB2, APP, PTEN, ASIP, COMP, MTOR, BAD, GAL, MYC, MYB

Caption: Visualization of the PI3K-Akt signaling pathway.
Paper: Mechanism of Yangxin Tongmai Decoction in the Treatment of Coronary Heart Disease with Blood Stasis Syndrome Based on Network Pharmacology and Molecular Docking. Mengxue Zhang, et al. Evid Based Complement Alternat Med. 2022;2022:4692217. PMC9546682, F7
Pathway figure: Yangxin Tongmai Decoction in the Treatment of Coronary Heart Disease with Blood Stasis Syndrome Based on Network Pharmacology and Molecular Docking
